A mathematical model

Compartments: lung ; skin ; venous blood ; arterial blood ; gut ; liver ; adipose tissue ; kidney ; filtrate ; rest-of-body ; storage compartment of urine (size 1) ; urine (size 1) 

Species
- quantity in lung: symbol Alung; in lung; initial 0
- quantity in skin: symbol ASk; in skin; initial 0
- quantity in venous blood plasma: symbol AVen_Plas; in venous blood; initial 0
- quantity in arterial blood plasma: symbol AArt_Plas; in arterial blood; initial 0
- quantity in gut: symbol AGut; in gut; initial 0
- quantity in liver: symbol ALiv; in liver; initial 0
- quantity in fat: symbol AFat; in adipose tissue; initial 0
- quantity in kidney: symbol AKid; in kidney; initial 0
- quantity in filtrate: symbol AFil; in filtrate; initial 0
- quantity in delay: symbol ADelay; in storage compartment of urine; initial 0
- quantity in urine: symbol AUrine; in urine; initial 0
- quantity in rest-of-body: symbol ARest; in rest-of-body; initial 0

Reactions
1. _J0: quantity in lung <=> quantity in arterial blood plasma
   rate = QCP * FreeLun * Alung / Lung
2. _J1: quantity in arterial blood plasma <=> quantity in gut
   rate = QG * Free * AArt_Plas / Art_Plas
3. _J2: quantity in arterial blood plasma <=> quantity in liver
   rate = QL * Free * AArt_Plas / Art_Plas
4. _J3: quantity in arterial blood plasma <=> quantity in fat
   rate = QF * Free * AArt_Plas / Art_Plas
5. _J4: quantity in arterial blood plasma <=> quantity in kidney
   rate = QK * Free * AArt_Plas / Art_Plas
6. _J5: quantity in arterial blood plasma <=> quantity in filtrate
   rate = Qfil * Free * AArt_Plas / Art_Plas
7. _J6: quantity in arterial blood plasma <=> quantity in rest-of-body
   rate = QR * Free * AArt_Plas / Art_Plas
8. _J7: quantity in arterial blood plasma <=> quantity in skin
   rate = QSk * Free * AArt_Plas / Art_Plas
9. _J8: quantity in gut <=> quantity in liver
   rate = QG * FreeG * AGut / Gut
10. _J9: quantity in filtrate <=> quantity in kidney
   rate = Tm * AFil / Fil / (Kt + AFil / Fil)
11. _J10: quantity in filtrate <=> quantity in delay
   rate = Qfil * AFil / Fil
12. _J11: quantity in delay <=> quantity in urine
   rate = kurine * ADelay
13. _J12: quantity in liver <=> quantity in venous blood plasma
   rate = (QL + QG) * FreeL * ALiv / Liv
14. _J13: quantity in fat <=> quantity in venous blood plasma
   rate = QF * FreeF * AFat / Fat
15. _J14: quantity in kidney <=> quantity in venous blood plasma
   rate = QK * FreeK * AKid / Kid
16. _J15: quantity in rest-of-body <=> quantity in venous blood plasma
   rate = QR * FreeR * ARest / Rest
17. _J16: quantity in skin <=> quantity in venous blood plasma
   rate = QSk * FreeSk * ASk / Skin
18. _J17: quantity in venous blood plasma <=> quantity in lung
   rate = QCP * Free * AVen_Plas / Ven_Plas

Rules and equations
- Lung = VlunC * BW
- Skin = FSkinExposed * BSA * SkinThickness / 1000
- Ven_Plas = VvenC * VPlasC * BW
- Art_Plas = VartC * VPlasC * BW
- Gut = VGC * BW
- Liv = VLC * BW
- Fat = VFC * BW
- Kid = VKC * BW
- Fil = VfilC * BW
- Rest = (FBW - VLC - VFC - VKC - VfilC - VGC - VPlasC - VlunC) * BW - Skin
- d(Age)/dt = 1 / 365
- deltaBW = BWRef / f_BW(AgeRef, BWBirth)
- BW = deltaBW * f_BW(Age, BWBirth)
- BSA = 9.1 * (BW * 1000)^0.666
- kurine = kurinec * BW^(-0.25)
- Tm = Tmc * BW^0.75
- FreeL = Free / PL
- FreeF = Free / PF
- FreeK = Free / PK
- FreeSk = Free / PSk
- FreeR = Free / PR
- FreeG = Free / PG
- FreeLun = Free / PLun
- QC = QCC * BW^0.75
- QCP = QC * (1 - Htc)
- QL = QLC * QCP
- QF = QFC * QCP
- QK = QKC * QCP
- Qfil = QfilC * QK
- QG = QGC * QCP
- QSk = QSkC * QCP
- QR = QCP - QL - QF - QK - QG - QSk

Functions
- f_BW(age, BW_birth) = BW_birth + 4.47 * age - 0.093 * age^2 + 0.00061 * age^3

Parameters
AgeRef (current age of reference indvididual in simulation) = 0 31557600*second; AgeInit (age at start of simulation) = 0 31557600*second; Age (age during simulation) 31557600*second; BWRef (body weight of reference indvididual in simulation) = 3.68 10^3 gram; BWBirth (population nominal body weight at birth) = 3.68 10^3 gram; QCC (cardiac blood output) = 300 litre 86400*second^-1 10^3 gram^-0.75; QFC (fraction cardiac output going to fat) = 0.052 dimensionless; QLC (fraction cardiac output going to liver) = 0.069 dimensionless; QKC (fraction cardiac output going to kidney) = 0.175 dimensionless; QfilC (fraction of kidney plasma flow to filtrate) = 0.2 dimensionless; QSkC (fraction cardiac output going to skin) = 0.058 dimensionless; QGC (fraction of cardiac output going to gut and the liver via portal vein) = 0.181 dimensionless
FBW (Fraction of the BW covered by the sum of the compartments) = 0.84 litre 10^3 gram^-1; VLC (fraction liver volume) = 0.026 litre 10^3 gram^-1; VFC (fraction fat volume) = 0.214 litre 10^3 gram^-1; VKC (fraction kidney volume) = 0.004 litre 10^3 gram^-1; VfilC (fraction filtrate compartment volume) = 0.0004 litre 10^3 gram^-1; VGC (fraction gut volume) = 0.0171 litre 10^3 gram^-1; VlunC (fraction lung volume) = 0.007 litre 10^3 gram^-1; VPlasC (fraction plasma volume) = 0.0428 litre 10^3 gram^-1; VartC (fraction arterial plasma volume) = 0.39 dimensionless; VvenC (fraction venous plasma volume) = 0.61 dimensionless; Htc (hematocrit) = 0.44 dimensionless; SkinThickness (skin thickness) = 0.1 10^-2 metre
FSkinExposed (fraction of skin exposed) = 0.05 dimensionless; MW (molar weight) = 414.07 gram mole^-1; logP = 4.81 dimensionless; VP (vapor pressure) = 2.34 10^3 gram metre^-1 second^-2; Tmc (maximum resorption rate) = 144000 10^-6 gram 86400*second^-1 10^3 gram^-0.75; Kt (resorption affinity) = 55 10^-6 gram litre^-1; kurinec (urinary elimination rate constant) = 0.0072 86400*second^-1 10^3 gram^0.25; Free (free fraction in plasma) = 0.02 dimensionless; PL (partition coefficient liver/plasma) = 2.2 dimensionless; PF (partition coefficient fat/plasma) = 0.04 dimensionless; PK (partition coefficient kidney/plasma) = 1.05 dimensionless; PSk (partition coefficient skin/plasma) = 0.1 dimensionless
PR (partition coefficient rest-of-body/plasma) = 0.12 dimensionless; PG (partition coefficient gut/plasma) = 0.05 dimensionless; PLun (partition coefficient lung/plasma) = 1.27 dimensionless

Initial assignments
- Age = AgeInit

This is pbk_pfas_westerhout_2024 (SBML model, repository fair-pbk/pbk-pfas-westerhout-2024).



Generic PFAS PBK model implementation in Antimony based on the PFOA PBK model of Westerhout et al. (2024).
Changes with respect to original model:
1) General model structure for PFAS.
2) Changed the calculation of CvenFree, Cven, CartFree and Cart to correctly present the free fraction.
3) Changed the 'Free' in the lung differential equation to 'FreeLun'.